Characterization of a new fusicoccane-type diterpene synthase and an associated P450 enzyme
Characterization of a new fusicoccane-type diterpene synthase and an associated P450 enzyme. Jia-Hua Huang, et al. Beilstein J Org Chem. 2022;18:1396-1402. PMC9551204, SF1

Biosynthesis of FC-type diterpenoids. A) The biosynthetic pathway of 1, 2 and 4. B) Cyclization mechanisms of 1 and reported FC-type diterpenes.
